CY 208-243
Primates, Comparative Toxicogenomics Database, MeSH C054531

CY 208-243 results in increased expression of protein:
- FOSB (PMID 8714707)
